TRIM16 (tripartite motif containing 16)
Homo sapiens, OmniPath curated transcription factor targets

Targets, with the resources that list them (3):
- DES (desmin): TRRUST; PMID 22009481
- E2F1 (E2F transcription factor 1): TRRUST; PMID 20729920
- VIM (vimentin): TRRUST; PMID 22009481
